Organism: Vibrio parahaemolyticus RIMD 2210633
Source: RegPrecise 3
Regulator type: RNA regulatory element
Size: 6 genes in 1 operons
Method: comparative genomics reconstruction; positions are relative to the first gene's start codon

Regulated operons:
- trpE-trpG-trpD-trpC-trpB-trpA. Element: TTGCTTGGTGGCGCA... at -228 (score 74.2). Genes: trpE (VP1956): Anthranilate synthase, aminase component (EC 4.1.3.27); trpG (VP1957): Anthranilate synthase, amidotransferase component (EC 4.1.3.27); trpD (VP1958): Anthranilate phosphoribosyltransferase (EC 2.4.2.18); trpC (VP1959): Indole-3-glycerol phosphate synthase (EC 4.1.1.48) / Phosphoribosylanthranilate isomerase (EC 5.3.1.24); trpB (VP1960): Tryptophan synthase beta chain (EC 4.2.1.20); trpA (VP1961): Tryptophan synthase alpha chain (EC 4.2.1.20).

Regulon: Trp_leader regulon
Biological process: Tryptophan biosynthesis
Regulator family: RF00513
Regulog: Trp_leader - Vibrionales
